Automatic matches of the figure's words to Homo sapiens gene names (unchecked): PPARG, IRS2, INSR, AGRP, PTPN11, HRAS, GRB2, GRB14, SOST

Caption: combination drug simulation result on T2D model. Combination drug (Metformin and rosiglitazone) effect pathway on T2D model.
Paper: Rule-based multi-scale simulation for drug effect pathway analysis. Woochang Hwang, et al. BMC Med Inform Decis Mak. 2013;13(Suppl 1):S4-S4. PMC3618249, F3
Pathway figure: combination drug simulation result on T2D model
